CXCR4 and PaCIC survival and motility
Ping-Pong—Tumor and Host in Pancreatic Cancer Progression. Wei Mu, et al. Front Oncol. 2019;9:1359. PMC6927459, F6

CXCR4 and PaCIC survival and motility. (A) CXCR4 is a G-protein coupled receptor (GPCR) that in PaCa is mostly recovered in association with CD44v6 and/or Tspan8. Activation is initiated by binding of its ligand SDF1. Signals are transferred via the G protein subunits, which promote Ca2+ influx, and either via MAPK or Rho chemotaxis and migration. Chemotaxis and proliferation can also proceed via the Gα, Ras, Raf, pERK1,2 activation route. Activation of PI3K/Akt, Bcl2/pBAD promotes proliferation and survival. The latter is also supported by activation of the STAT-Jak pathway. PI3K/Akt can also initiate activation of transcription factors. Independent of the trimeric G-protein complex, CXCR4 associates with GRK, arrestin and clathrin. The complex becomes internalized, which is accompanied by reduced proliferation and survival. (B) Activation of β-catenin, NFκB and CREB supports transcription of CXCR4, SDF1, Smo, SHH, VEGF, MMP, and Bcl2. These genes are important in PSC activation, recruitment of immunosuppressive MDSC and Treg and the shift of M1 to M2 and in supporting angiogenesis, which may not be dominating in PaCa. Full name of proteins are listed in . It should be noted that the dominant activity of CXCR4 in promoting chemotaxis and motility covers only one, not essentially dominating feature in PaCIC.

Text mining of the figure suggests these Homo sapiens genes: CXCR4, TSPAN8, BCL2, CTNNB1, SMO, SHH, CDC42, PSC, RHO, CAT
